superpathway of phosphatidic acid and phospholipid biosynthesis

Organism: Saccharomyces cerevisiae S288C
Source: YeastPathways SGD 22.5

Identifier: PHOS-PWY
Sub-pathways: phosphatidylinositol biosynthesis; phospholipid biosynthesis II (Kennedy pathway); CDP-diacylglycerol biosynthesis; phosphatidylcholine biosynthesis I; phospholipid biosynthesis
Linked pathways: a 1-phosphatidyl-1D-myo-inositol -> phosphatidylinositol phosphate biosynthesis; myo-inositol -> myo-inositol biosynthesis; gibberellin A51 -> phosphatidylinositol phosphate biosynthesis
References: PMID 24520995, 9885152, 24866973

Summary:
Phospholipids are amphipathic molecules that consist of a glycerol backbone esterified to a phosphate group and two fatty acids. As a primary structural element of biological membranes, phospholipids play important roles in cell morphology and organelle function. The major phospholipids found in total cell extracts from S. cerevisiae are phosphatidylcholine (PC), phosphatidylethanolamine (PE), phosphatidylinositol (PI), and phosphatidylserine (PS); however, the phospholipid composition of yeast changes according to the carbon source used for growth.

All major phospholipid classes in S. cerevisiae may trace their synthesis to a common precursor: cytidine diphosphate diacylglycerol (CDP-DAG). CDP-DAG is synthesized in a reaction catalyzed by CDP-DAG synthase, which converts phosphatidic acid (PA) to CDP-DAG using cytidine triphosphate (CTP) as the CDP donor. There are two distinct CDP-DAG synthases in S. cerevisiae: Cds1p, localized in the endoplasmic reticulum (ER), and Tam41p, localized in the mitochondrial matrix. In the ER, CDP-DAG generated by Cds1p can be converted to phosphatidylinositol (PI) or phosphatidylserine (PS) via PI synthase (Pis1p) or PS synthase (Cho1p), respectively. In the mitochondrion, CDP-DAG generated by Tam41p can be sequentially converted to phosphatidylglycerol (PG), which can be further converted to cardiolipin. Synthesis of PI, PG, and cardiolipin occurs through similar mechanisms in mammalian cells; however, unlike yeast, mammals primarily synthesize PS from other phospholipids and not from CDP-DAG.

PS generated via Pis1p may undergo further processing in the mitochondria, where the enzyme PS decarboxylase (Psd1p) can convert it to phosphatidylethanolamine (PE). This represents the major route of PE synthesis in S. cerevisiae. The second route occurs via the CDP-ethanolamine branch of the Kennedy pathway. This pathway consists of three steps: 1) phosphorylation of ethanolamine to phosphoethanolamine by ethanolamine kinase (Eki1p) or choline kinase (Cki1p), 2) activation of phosphoethanolamine to CDP-ethanolamine by phosphoethanolamine cytidylyltransferase (Ect1p), and 3) transfer of a phosphoethanolamine moiety from CDP-ethanolamine to diacylglycerol by 1,2-diacylglycerol ethanolaminephosphotransferase (Ept1p). The other branch of the Kennedy pathway, the CDP-choline pathway, incorporates choline into phosphatidylcholine (PC) in three analogous steps. PC may also be synthesized from PE when the latter molecule undergoes three successive methylations by Cho2p and Opi3p.

References: [PMID 9885152][PMID 24520995][PMID 24866973]

Reactions in order:
[phospholipid biosynthesis II (Kennedy pathway)]
1. ethanolamine + ATP => H+ + O-phosphoethanolamine + ADP (EC 2.7.1.82; ETHANOLAMINE-KINASE-RXN)
   enzyme: bifunctional choline kinase/ethanolamine kinase, encoded by CKI1 (YLR133W)
   enzyme: ethanolamine kinase, encoded by EKI1 (YDR147W)
2. H+ + O-phosphoethanolamine + CTP => CDP-ethanolamine + diphosphate (EC 2.7.7.14; 2.7.7.14-RXN)
   enzyme: phosphoethanolamine cytidyltransferase, encoded by ECT1 (YGR007W); evidence: PMID 8982874, 16807089
3. a 1,2-diacyl-sn-glycerol + CDP-ethanolamine => a phosphatidylethanolamine + CMP + H+ (EC 2.7.8.1; ETHANOLAMINEPHOSPHOTRANSFERASE-RXN)
   enzyme: ethanolaminephosphotransferase, encoded by EPT1 (YHR123W)
[CDP-diacylglycerol biosynthesis]
4. CTP + a phosphatidate + H+ => a CDP-diacylglycerol + diphosphate (EC 2.7.7.41; CDPDIGLYSYN-RXN)
   enzyme: phosphatidate cytidylyltransferase, encoded by CDS1 (YBR029C)
   enzyme: putative phosphatidate cytidylyltransferase, encoded by TAM41 (YGR046W)
[phosphatidylethanolamine biosynthesis I]
5. a CDP-diacylglycerol + L-serine => CMP + a phosphatidylserine + H+ (EC 2.7.8.8; PHOSPHASERSYN-RXN)
   enzyme: phosphatidylserine synthase, encoded by CHO1 (YER026C)
6. a phosphatidylserine + H+ => a phosphatidylethanolamine + CO2 (EC 4.1.1.65; PHOSPHASERDECARB-RXN)
   enzyme: phosphatidylserine decarboxylase, encoded by PSD1 (YNL169C), PSD2 (YGR170W)
[phospholipid biosynthesis]
7. a CDP-diacylglycerol + sn-glycerol 3-phosphate => CMP + a phosphatidylglycerophosphate + H+ (EC 2.7.8.5; PHOSPHAGLYPSYN-RXN)
   enzyme: CDP-diacylglycerol--glycerol-3-phosphate 3-phosphatidyltransferase, encoded by PGS1 (YCL004W)
   follows step 5
8. a phosphatidylglycerophosphate + H2O => a phosphatidylglycerol + phosphate (EC 3.1.3.27; PGPPHOSPHA-RXN)
   enzyme: phosphatidylglycerophosphatase, encoded by GEP4 (YHR100C)
9. 2 phosphatidylglycerol => a cardiolipin + glycerol (EC 2.7.8.41; CARDIOLIPSYN-RXN)
   enzyme: cardiolipin synthase, encoded by CRD1 (YDL142C)
10. S-adenosyl-L-methionine + a phosphatidylethanolamine => a phosphatidyl-N-methylethanolamine + S-adenosyl-L-homocysteine + H+ (EC 2.1.1.17; 2.1.1.17-RXN)
   enzyme: phosphatidylethanolamine N-methyltransferase, encoded by CHO2 (YGR157W); inhibited by cholate, S-adenosyl-L-homocysteine, p-chloromercuriphenylsulfonate, Triton X-100, Hg2+, octyl β-D-glucopyranoside; Km S-adenosyl-L-methionine 110 µM, a phosphatidylethanolamine 57 µM; evidence: experimental, PMID 2684666, 3066687, 15258140, 2445736, 2198947. Note: Enzyme activity was assayed in microsomal preparations of an OPI3 null mutant. S-adenosyl-L-homocysteine was a competitive inhibitor with respect to S-adenosyl-L-methionine and a noncompetitive inhibitor with respect to phospholipid substrate [PMID 2198947].
   follows step 6
11. S-adenosyl-L-methionine + a phosphatidyl-N-methylethanolamine => a phosphatidyl-N-dimethylethanolamine + H+ + S-adenosyl-L-homocysteine (EC 2.1.1.71; 2.1.1.71-RXN)
   enzyme: phosphatidyl-N-methylethanolamine N-methyltransferase, encoded by OPI3 (YJR073C); cofactors: Ca2+, Mg2+; inhibited by Triton X-100, Hg2+, S-adenosyl-L-homocysteine, octyl β-D-glucopyranoside, cholate, p-chloromercuriphenylsulfonate; Km S-adenosyl-L-methionine 54 µM, a phosphatidyl-N-methylethanolamine 380 µM; evidence: experimental, PMID 2670666, 2684666, 15258140, 2445736, 2198947. Note: Enzyme activity was assayed in microsomal preparations of a CHO2 null mutant. Mn2+ or Co2+ did not serve as cofactors. S-adenosyl-L-homocysteine was a competitive inhibitor with respect to S-adenosyl-L-methionine and a noncompetitive inhibitor with respect to phospholipid substrate [PMID 2198947].
12. reaction without a stored equation (RXN3O-349)
13. S-adenosyl-L-methionine + a phosphatidyl-N-dimethylethanolamine => a phosphatidylcholine + S-adenosyl-L-homocysteine + H+ (EC 2.1.1.71; RXN4FS-2)
   enzyme: phosphatidyl-N-dimethylethanolamine N-methyltransferase, encoded by OPI3 (YJR073C); Km S-adenosyl-L-methionine 59 µM, a phosphatidyl-N-dimethylethanolamine 180 µM; evidence: experimental, PMID 2670666, 2684666, 15258140, 2445736, 2198947. Note: Enzyme activity was assayed in microsomal preparations of a CHO2 null mutant [PMID 2198947].
   follows step 11
[phosphatidylinositol biosynthesis]
14. a CDP-diacylglycerol + myo-inositol => a 1-phosphatidyl-1D-myo-inositol + CMP + H+ (EC 2.7.8.11; 2.7.8.11-RXN)
   enzyme: phosphatidylinositol synthase, encoded by PIS1 (YPR113W); evidence: experimental, PMID 3031032
[phosphatidylcholine biosynthesis I]
15. choline + ATP => H+ + phosphocholine + ADP (EC 2.7.1.32; CHOLINE-KINASE-RXN)
   enzyme: bifunctional choline kinase/ethanolamine kinase, encoded by EKI1 (YDR147W)
   enzyme: choline kinase, encoded by CKI1 (YLR133W); cofactors: Mg2+; inhibited by ADP, Hg2+, Cu2+; Km ATP 90 µM, choline 270 µM; evidence: experimental, PMID 9506987. Note: Activity was absolutely dependent on Mg2+ and Mn2+ Co2+ and Ca2+ could not substitute. Activity was labile above 30 °C. The reaction was reversible in vitro, with the reverse direction favored. The activity showed saturation kinetics with respect to choline, but positive cooperative kinetics with respect to ATP. Kinetic analysis indicated that the enzyme utilizes a sequential Bi Bi reaction mechanism. ethanolamine was a poor substrate and a poor inhibitor of enzyme activity. Inhibition of activity by ADP was shown to occur by a complex mechanism with respect to ATP and choline. It was suggested that regulation by ATP and ADP may be physiologically relevant [PMID 9506987].
16. H+ + phosphocholine + CTP => CDP-choline + diphosphate (EC 2.7.7.15; 2.7.7.15-RXN)
   enzyme: choline-phosphate cytidylyltransferase, encoded by PCT1 (YGR202C); Km CTP 1420 µM, phosphocholine 800 µM; kcat phosphocholine 31.3 /s; evidence: experimental, PMID 11162399. Note: The purified, delipidated enzyme was activated by lipid vesicles containing a 1:1 molar ratio of phosphatidylcholine:oleate. The kinetic parameters shown here are for lipid-activated enzyme. Lipid activation resulted in an increase in the Kcat value [PMID 11162399].
17. a 1,2-diacyl-sn-glycerol + CDP-choline => a phosphatidylcholine + CMP + H+ (EC 2.7.8.2; RXN-5781)
   enzyme: diacylglycerol cholinephosphotransferase, encoded by EPT1 (YHR123W)
   enzyme: diacylglycerol cholinephosphotransferase, encoded by CPT1 (YNL130C); cofactors: a phospholipid; activated by Mg2+; inhibited by decylglucoside, CMP, octyl β-D-glucopyranoside; Km CDP-choline 110 µM; evidence: experimental, PMID 1847919. Note: The activity of this enzyme was studied in membrane preparations using a mixed micellar assay containing enzyme, detergent (Triton X-100) and lipid substrate. Phospholipid and divalent metal ions were absolutely required as cofactors. The enzyme was relatively specific for CDP-choline and CDP-N-dimethylethanolamine as substrates. 1,2-dioctanoylglycerol was not a substrate. a ceramide was not a substrate when used in combination with CDP-choline [PMID 1847919].

Genes (17): CKI1, EKI1, ECT1, EPT1, CDS1, TAM41, CHO1, PSD1, PSD2, PGS1, GEP4, CRD1, CHO2, OPI3, PIS1, PCT1, CPT1
